A human disease entry

## Pathogens
  Aeromonas hydrophila
  Aeromonas veronii
  Aeromonas media
  Aeromonas caviae
  Aeromonas schubertii
  Aeromonas jandaei
  Aeromonas trota
  Aeromonas bestiarum
  Aeromonas popoffii

The disease described above: Aeromonas infection
KEGG disease H01074
Category: Bacterial infectious disease

Members of the genus Aeromonas are gram-negative bacteria that inhabit various aquatic environments. It can cause a wide spectrum of disease in humans as well as other animals, with gastroenteritis being the most common type of infection. Wound infections and septicaemia are the second and third common disease caused by Aeromonas after gastroenteritis.

## Classification
  Genome-based classification of infectious diseases > Bacterial infections > Infections caused by other gamma proteobacteria

## References
  Parker JL and Shaw JG. Aeromonas spp. clinical microbiology and disease. J Infect 62:109-18 (2011) doi:10.1016/j.jinf.2010.12.003
  Janda JM and Abbott SL. The genus Aeromonas: taxonomy, pathogenicity, and infection. Clin Microbiol Rev 23:35-73 (2010) doi:10.1128/CMR.00039-09
  von Graevenitz A. The role of Aeromonas in diarrhea: a review. Infection 35:59-64 (2007) doi:10.1007/s15010-007-6243-4
